GMP biosynthesis via salvage pathway in Salmonella schwarzengrund (strain CVM19633)

Class: Purine metabolism

Sub-pathway: GMP from guanine
Step 1 of 1: Xanthine-guanine phosphoribosyltransferase, gene gpt (SeSA_A0366), UniProt B4TZ85, EC 2.4.2.-, 2.4.2.22
  guanine + 5-phospho-alpha-D-ribose 1-diphosphate => GMP + diphosphate [RHEA:25424]
  xanthine + 5-phospho-alpha-D-ribose 1-diphosphate => XMP + diphosphate [RHEA:10800]
  hypoxanthine + 5-phospho-alpha-D-ribose 1-diphosphate => IMP + diphosphate [RHEA:17973]
  Cofactors: Mg(2+)
  Location: Cell inner membrane; Peripheral membrane protein
  Function: Purine salvage pathway enzyme that catalyzes the transfer of the ribosyl-5-phosphate group from 5-phospho-alpha-D-ribose 1-diphosphate (PRPP) to the N9 position of the 6-oxopurines guanine and xanthine to form the corresponding ribonucleotides GMP (guanosine 5'-monophosphate) and XMP (xanthosine 5'-monophosphate), with the release of PPi. To a lesser extent, also acts on hypoxanthine.
  Evidence for the pathway: by sequence model
